Target: DCBLD2
Organism: Homo sapiens
Identifier: Q96PD2
Protein name: Discoidin, CUB and LCCL domain-containing protein 2

Regulation collected from pathway and interaction resources:
ABL1 (Tyrosine-protein kinase ABL1) acts on DCBLD2 [PhosphoSite; PMID 23770091, 32606017]
FYN (Tyrosine-protein kinase Fyn) activates DCBLD2 [PhosphoSite, SIGNOR; PMID 23770091]
SEMA4B (Semaphorin-4B) acts on DCBLD2 [CellTalkDB, Cellinker, EMBRACE, Fantom5, ICELLNET, Ramilowski2015, connectomeDB2020, iTALK, talklr; PMID 17213806]
TFAP2A (Transcription factor AP-2-alpha) induces transcription of DCBLD2 [TRRUST, DoRothEA confidence D; PMID 20525283, 22468095]
AR (Androgen receptor) regulates transcription of DCBLD2 [HTRIdb; PMID 20610535]
FOXP3 (Forkhead box protein P3) regulates transcription of DCBLD2 [HTRIdb; PMID 20554955]
hsa-miR-451a targets the mRNA of DCBLD2 [miRTarBase; PMID 24918822]
Phosphorylation at Tyr565 by FYN [PhosphoSite, SIGNOR; PMID 23770091]; ABL1 [PhosphoSite]
Phosphorylation at Tyr569 by FYN [PhosphoSite]
Phosphorylation at Thr593 by ABL1 [PhosphoSite]
Phosphorylation at Tyr597 by ABL1 [PhosphoSite]
Phosphorylation at Ser598 by ABL1 [PhosphoSite]
Phosphorylation at Ser599 by ABL1 [PhosphoSite]
Phosphorylation at Ser600 by ABL1 [PhosphoSite]
Phosphorylation at Ser618 by FYN [PhosphoSite]; ABL1 [PhosphoSite]
Phosphorylation at Tyr621 by FYN [PhosphoSite, SIGNOR; PMID 23770091]; ABL1 [PhosphoSite]
Phosphorylation at Tyr649 by FYN [PhosphoSite]; ABL1 [PhosphoSite]
Phosphorylation at Tyr655 by FYN [PhosphoSite, SIGNOR; PMID 23770091]; ABL1 [PhosphoSite]
Phosphorylation at Ser657 by FYN [PhosphoSite]
Phosphorylation at Tyr663 by FYN [PhosphoSite]; ABL1 [PhosphoSite]
Phosphorylation at Tyr666 by FYN [PhosphoSite, SIGNOR; PMID 23770091]; ABL1 [PhosphoSite]
Phosphorylation at Tyr677 by FYN [PhosphoSite, SIGNOR; PMID 23770091]; ABL1 [PhosphoSite]
Phosphorylation at Thr679 by ABL1 [PhosphoSite]
Phosphorylation at Thr714 by ABL1 [PhosphoSite]
Phosphorylation at Tyr715 by FYN [PhosphoSite]; ABL1 [PhosphoSite]
Phosphorylation at Tyr732 by FYN [PhosphoSite, SIGNOR; PMID 23770091]
Phosphorylation at Tyr750 by FYN [PhosphoSite, SIGNOR; PMID 23770091]; ABL1 [PhosphoSite]
Phosphorylation at Thr756 by ABL1 [PhosphoSite]
Phosphorylation at Ser760 by ABL1 [PhosphoSite]

Intercellular roles and location: adhesion, cell adhesion, cell surface, cell surface ligand, intracellular, plasma membrane, plasma membrane transmembrane, receptor, transmembrane
NetPath pathways: Epidermal growth factor receptor (EGFR)